Organism: Serratia proteamaculans (strain 568)

Sub-pathway: 1,4-dihydroxy-2-naphthoate from chorismate
Step 2 of 7: 2-succinyl-5-enolpyruvyl-6-hydroxy-3-cyclohexene-1-carboxylate synthase, gene menD (Spro_3283), UniProt A8GGZ1, EC 2.2.1.9
  isochorismate + 2-oxoglutarate + H(+) = 5-enolpyruvoyl-6-hydroxy-2-succinyl-cyclohex-3-ene-1-carboxylate + CO2 [RHEA:25593]
  Cofactors: Mg(2+), Mn(2+), thiamine diphosphate
  Evidence for the pathway: by sequence model
Step 3 of 7: 2-succinyl-6-hydroxy-2,4-cyclohexadiene-1-carboxylate synthase, gene menH (Spro_3282), UniProt A8GGZ0, EC 4.2.99.20
  5-enolpyruvoyl-6-hydroxy-2-succinyl-cyclohex-3-ene-1-carboxylate = (1R,6R)-6-hydroxy-2-succinyl-cyclohexa-2,4-diene-1-carboxylate + pyruvate [RHEA:25597]
  Function: Catalyzes a proton abstraction reaction that results in 2,5-elimination of pyruvate from 2-succinyl-5-enolpyruvyl-6-hydroxy-3-cyclohexene-1-carboxylate (SEPHCHC) and the formation of 2-succinyl-6-hydroxy-2,4-cyclohexadiene-1-carboxylate (SHCHC).
  Evidence for the pathway: by sequence model

Pathway: 1,4-dihydroxy-2-naphthoate biosynthesis (quinol/quinone metabolism) in Serratia proteamaculans (strain 568).
